Inhibition of lung surfactant function
Key event 1672, AOP-Wiki

Level of organisation: Molecular
Upstream events: Loss of alveolar capillary membrane integrity
Downstream events: Alveolar collapse; Decrease, Lung function
Taxa (evidence): human (high), mouse (high)
Life stages: All life stages (high)
Sex: Mixed (high)

Part of:
- Lung surfactant function inhibition leading to decreased lung function (AOP 302, as molecular initiating event)

How it works:
Airborne substances that penetrate deep into the lungs and reach the alveoli will come into contact with the thin layer of lung surfactant prior to encountering the alveolar epithelial cells. In addition, blood components (such as albumin) that cross the alveolar-capillary membrane and reach the alveolar airspace can interact with the lung surfactant. The nature of this interaction between substances and lung surfactant depends on the origin (intrinsic versus extrinsic) of the substance, its molecular structure, size, and other physicochemical properties such as hydrophobicity, charge, etc. The interaction can be direct, with certain components of the lung surfactant film at the air-liquid interface i.e. by oxidation or cleaving of the phospholipids (Seeds, Grier et al. 2012, Stachowicz-Kusnierz, Cwiklik et al. 2018), or indirect, via competition with the adsorption of lung surfactant. In many cases, the interaction of substances with lung surfactant at the molecular level is responsible for lung surfactant function inhibition.

How it is measured or detected:
Measurements of lung surfactant function inhibition
The inhibition of lung surfactant function can be measured in vitro by evaluating the surface activity in dynamic assays that mimic the continuous compression and expansion of the surfactant films at the air-liquid interface in the alveoli during breathing. Values of minimum surface tension, i.e. the lowest value of surface tension reached upon compression of the surfactant film, is a good indicator of the proper functioning of the lung surfactant. Maximum surface tension, i.e. the highest value of surface tension reached upon expansion of the lung surfactant film, reflects the effective re-adsorption of the lung surfactant at the interface. This parameter was shown to be less sensitive than the minimum surface tension to identify inhibitors of lung surfactant function (Valle, Wu et al. 2015, Da Silva, Autilio et al. 2021). These tests can be performed in different setups.
Constrained drop surfactometer
In the constrained drop surfactometer (CDS) a droplet of lung surfactant is deposited on a sharp-edged pedestal, so that a surfactant film is formed at its air-water surface. The adsorbed lung surfactant film is cycled continuously, to mimic breathing (Zuo, Veldhuizen et al. 2008, Valle, Wu et al. 2015, Sørli, Da Silva et al. 2016, Yang, Wu et al. 2018). A camera continuously takes pictures of the droplet before and during exposure to aerosols of the test substance at the air-liquid interface. Alternatively, the lung surfactant and the test substance can be mixed prior to deposition on the pedestal (Sørli, Låg et al. 2020). Surface tension values are obtained by analysis of the drop shape in real-time (Yu, Yang et al. 2016). The main advantages of this method include the accessibility of the air-liquid interface for exposure to airborne substances, flexibility in controlling cycling rates, and ease of determination of the surface tension in real-time while cycling the surfactant film.
Captive bubble surfactometer
In the captive bubble surfactometer (CBS), the lung surfactant film is formed at the air-liquid interface of an air bubble suspended in liquid. The function can be studied by injecting the test substance in the proximity of the surfactant layer at the interface between the air bubble and the surrounding liquid, or by mixing the substance and the surfactant prior to injecting the lung surfactant into the chamber. The captive bubble surfactometer allows study of the rapid initial adsorption of the lung surfactant at the air-liquid interface, post-expansion adsorption, surface activity during dynamic and quasi-static cycles, and stability of the surfactant film to mechanical perturbations (Autilio and Perez-Gil 2019).
Pulsating bubble surfactometer
In the pulsating bubble surfactometer (PBS), an air bubble suspended on a capillary tube is formed in a chamber containing lung surfactant and is periodically compressed and expanded by a piston pulsator (Enhorning 2001, Autilio and Perez-Gil 2019). The method has been used to study the effects of nanoparticles (Schleh, Muhlfeld et al. 2009), bacterial lipopolysaccharides (Kolomaznik, Liskayova et al. 2018), glucocorticoids (Cimato, Facorro et al. 2018), or meconium (Stichtenoth, Jung et al. 2006) on lung surfactant. The pulsating bubble surfactometer was also used to investigate the surface activity of lung surfactant from patients with acute respiratory distress syndrome (Gregory, Longmore et al. 1991, Markart, Ruppert et al. 2007).
Capillary surfactometer
In the capillary surfactometer (CS), surfactant is deposited in a capillary tube of uneven diameter that simulate the cylindrical surfaces of the terminal conducting airways a constant airflow is led through the capillary. The percent of time with an open passage is used to assess the functionality of lung surfactant (Enhorning 2001, Larsen, Dallot et al. 2014, Sørli, Da Silva et al. 2016).
Surfactant adsorption test
The surfactant adsorption test is a fluorescence-based method that measures the extent and rate of adsorption of lung surfactant at the air-liquid interface. Lung surfactant is labelled with a fluorescent probe, and injected into the wells of a multi-well plate containing a light-absorbing agent (typically brilliant black). The plates are shaken and the fluorescence (of the lung surfactant sample reaching the surface of the wells) is measured. The fluorescence of the lung surfactant sample in the bulk (not adsorbed at the interface) is quenched by the light-adsorbing agent. This method is high-throughput compared to the biophysical assays described above and it allows to measure the effects of physiologically relevant factors, such as temperature, surfactant concentration, or presence of inhibitors in a high number of samples (Ravasio, Cruz et al. 2008). However, this assay does not measure other biophysical properties like pressure-area isotherms, compressibility etc.
Investigation of the interaction of a substance with lung surfactant
The interaction between a substance (exogenous airborne substances or biological components) and lung surfactant components can be investigated at the molecular level in vitro and estimated in silico. The methods rely on lung surfactant models, ranging from simple monolayers of dipalmitoylphosphatidylcholine (DPPC, the main surface-active component of lung surfactant), to the most complex native surfactant, obtained from broncho-alveolar lavage fluid or minced lung tissue. In most methods, a film of lung surfactant is formed at air-liquid interfaces and exposed to the substance of interest via aerosolisation or deposition. In some cases, the lung surfactant model is mixed directly with the test substance before spreading of the film.
Atomic force microscopy
The topography of surfactant structures formed at respiratory-like air-liquid interfaces upon exposure to test substances can be studied by atomic force microscopy on fixed samples.
Langmuir-Blodgett films
Langmuir-Blodgett films are interfacial films of surfactant transferred from the air-liquid interface onto solid supports. They are used to gain information about the distribution of lipids and proteins within the surfactant film and the effect of the interaction with test substances (Cruz and Perez-Gil 2007). Surfactant films deposited at the air-liquid interface of a trough filled with liquid can be compressed by reducing the surface area of the trough. A sensor plate measures the variation in surface pressure over compression to yield surface pressure – area isotherms. It should be noted that in addition to the traditional Langmuir trough, the Langmuir-Blodgett technique has been adapted in the constrained drop surfactometer to study adsorbed surfactant films (Xu, Yang et al. 2020). The comparison of such isotherms in the presence or absence of the test substance gives insights in the interaction of a substance with lung surfactant at the molecular level. Shifts in the surface pressure-area isotherms are identified most easily using simple models such as DPPC monolayers, but can also be seen using the more complex lung surfactant. Structural changes can be identified during compression of the film when combined with epifluorescence or atomic force microscopy.
Cryogenic transmission electron microscopy
In aqueous dispersions, lung surfactant forms vesicles. Cryogenic transmission electron microscopy allows visualizing morphological and structural changes at the single membrane vesicle level. After incubation with the test substance, the surfactant model is applied onto a carbon grid and vitrified in liquid ethane cooled by liquid nitrogen. Changes in the size, circularity or lamerallity of the vesicles indicate disruption of the three-dimensional surfactant structures.
Differential scanning calorimetry
Differential scanning calorimetry allows the study of phase transitions occurring in lipid membranes (such as lung surfactant) over changes in temperature (Demetzos 2008). It can be used to characterize the thermotropic phase behaviours of phospholipids in the surfactant models in the absence or presence of interacting substances. Associated enthalpy, transition temperature, and cooperativity can be estimated from the thermograms. It is a very sensitive method when working with simple models such as pure DPPC bilayers. The method is much less sensitive when using complex lung surfactant models. This is because several transitions overlap in membranes made of complex mixtures, each occurring at different temperature so it is difficult to identify one specific variation.

Taxonomic applicability:
The applicability domain is restricted to the groups of organisms where the structure and the functioning of the pulmonary system, including the lung surfactant, are conserved and relevant. Lung surfactant is a vital component of the lungs found in all major vertebrate groups, but particularly, to sustain the delicate structure of the mammalian lung. The lung surfactant system has a single point of origin and was a prerequisite for the evolution of air breathing (Sullivan, Daniels et al. 1998). While the composition and function of lung surfactant are conserved in vertebrates, changes in composition among non-vertebrates are noted and likely reflect differences in the structure of the respiratory units (Veldhuizen, Nag et al. 1998). Decreased lung function has been observed after exposure to airborne toxicants in humans of all sexes and ages, and in common experimental animal species, such as mice, rats, and rabbits.

References:
Al-Saiedy, M., L. Gunasekara, F. Green, R. Pratt, A. Chiu, A. Yang, J. Dennis, C. Pieron, C. Bjornson, B. Winston and M. Amrein (2018). "Surfactant Dysfunction in ARDS and Bronchiolitis is Repaired with Cyclodextrins." Mil Med 183(suppl_1): 207-215.
Autilio, C., M. Echaide, A. Cruz, C. Mouton, A. Hidalgo, E. Da Silva, D. De Luca, B. S. Jorid and J. Perez-Gil (2021). "Molecular and biophysical mechanisms behind the enhancement of lung surfactant function during controlled therapeutic hypothermia." Sci Rep 11(1): 728.
Autilio, C. and J. Perez-Gil (2019). "Understanding the principle biophysics concepts of pulmonary surfactant in health and disease." Arch Dis Child Fetal Neonatal Ed 104(4): F443-F451.
Bakshi, M. S., L. Zhao, R. Smith, F. Possmayer and N. O. Petersen (2008). "Metal nanoparticle pollutants interfere with pulmonary surfactant function in vitro." Biophys J 94(3): 855-868.
Cimato, A., G. Facorro and M. Martinez Sarrasague (2018). "Developing an exogenous pulmonary surfactant-glucocorticoids association: Effect of corticoid concentration on the biophysical properties of the surfactant." Respir Physiol Neurobiol 247: 80-86.
Cruz, A. and J. Perez-Gil (2007). "Langmuir films to determine lateral surface pressure on lipid segregation." Methods Mol Biol 400: 439-457.
Da Silva, E., C. Autilio, K. S. Hougaard, A. Baun, A. Cruz, J. Perez-Gil and J. B. Sørli (2021). "Molecular and biophysical basis for the disruption of lung surfactant function by chemicals." Biochim Biophys Acta Biomembr 1863(1): 183499.
Da Silva, E., C. Hickey, G. Ellis, K. S. Hougaard and J. B. Sørli (2021). "In vitro prediction of clinical signs of respiratory toxicity in rats following inhalation exposure." Under review.
Demetzos, C. (2008). "Differential Scanning Calorimetry (DSC): a tool to study the thermal behavior of lipid bilayers and liposomal stability." J Liposome Res 18(3): 159-173.
Enhorning, G. (2001). "Pulmonary surfactant function studied with the pulsating bubble surfactometer (PBS) and the capillary surfactometer (CS)." Comp Biochem Physiol A Mol Integr Physiol 129(1): 221-226.
Fan, Q., Y. E. Wang, X. Zhao, J. S. Loo and Y. Y. Zuo (2011). "Adverse biophysical effects of hydroxyapatite nanoparticles on natural pulmonary surfactant." ACS Nano 5(8): 6410-6416.
Fang, Q., Q. Zhao, X. Chai, Y. Li and S. Tian (2020). "Interaction of industrial smelting soot particles with pulmonary surfactant: Pulmonary toxicity of heavy metal-rich particles." Chemosphere 246: 125702.
Gasser, M., B. Rothen-Rutishauser, H. F. Krug, P. Gehr, M. Nelle, B. Yan and P. Wick (2010). "The adsorption of biomolecules to multi-walled carbon nanotubes is influenced by both pulmonary surfactant lipids and surface chemistry." Journal of Nanobiotechnology 8: 31.
Gomez-Gil, L., D. Schurch, E. Goormaghtigh and J. Perez-Gil (2009). "Pulmonary surfactant protein SP-C counteracts the deleterious effects of cholesterol on the activity of surfactant films under physiologically relevant compression-expansion dynamics." Biophys J 97(10): 2736-2745.
Gregory, T. J., W. J. Longmore, M. A. Moxley, J. A. Whitsett, C. R. Reed, A. A. Fowler, 3rd, L. D. Hudson, R. J. Maunder, C. Crim and T. M. Hyers (1991). "Surfactant chemical composition and biophysical activity in acute respiratory distress syndrome." J Clin Invest 88(6): 1976-1981.
Gross, T., E. Zmora, Y. Levi-Kalisman, O. Regev and A. Berman (2006). "Lung-surfactant-meconium interaction: in vitro study in bulk and at the air-solution interface." Langmuir 22(7): 3243-3250.
Gunasekara, L., S. Schurch, W. M. Schoel, K. Nag, Z. Leonenko, M. Haufs and M. Amrein (2005). "Pulmonary surfactant function is abolished by an elevated proportion of cholesterol." Biochim Biophys Acta 1737(1): 27-35.
Hidalgo, A., F. Salomone, N. Fresno, G. Orellana, A. Cruz and J. Perez-Gil (2017). "Efficient Interfacially Driven Vehiculization of Corticosteroids by Pulmonary Surfactant." Langmuir 33(32): 7929-7939.
Hobi, N., G. Siber, V. Bouzas, A. Ravasio, J. Perez-Gil and T. Haller (2014). "Physiological variables affecting surface film formation by native lamellar body-like pulmonary surfactant particles." Biochim Biophys Acta 1838(7): 1842-1850.
Hu, G., B. Jiao, X. Shi, R. P. Valle, Q. Fan and Y. Y. Zuo (2013). "Physicochemical properties of nanoparticles regulate translocation across pulmonary surfactant monolayer and formation of lipoprotein corona." ACS Nano 7(12): 10525-10533.
Hu, Q., X. Bai, G. Hu and Y. Y. Zuo (2017). "Unveiling the Molecular Structure of Pulmonary Surfactant Corona on Nanoparticles." ACS Nano 11(7): 6832-6842.
Jagalski, V., R. Barker, D. Topgaard, T. Gunther-Pomorski, B. Hamberger and M. Cardenas (2016). "Biophysical study of resin acid effects on phospholipid membrane structure and properties." Biochim Biophys Acta 1858(11): 2827-2838.
Kapralov, A. A., W. H. Feng, A. A. Amoscato, N. Yanamala, K. Balasubramanian, D. E. Winnica, E. R. Kisin, G. P. Kotchey, P. P. Gou, L. J. Sparvero, P. Ray, R. K. Mallampalli, J. Klein-Seetharaman, B. Fadeel, A. Star, A. A. Shvedova and V. E. Kagan (2012). "Adsorption of Surfactant Lipids by Single-Walled Carbon Nanotubes in Mouse Lung upon Pharyngeal Aspiration." Acs Nano 6(5): 4147-4156.
Kolomaznik, M., G. Liskayova, N. Kanjakova, L. Hubcik, D. Uhrikova and A. Calkovska (2018). "The Perturbation of Pulmonary Surfactant by Bacterial Lipopolysaccharide and Its Reversal by Polymyxin B: Function and Structure." Int J Mol Sci 19(7).
Larsen, S. T., E. Da Silva, J. S. Hansen, A. C. O. Jensen, I. K. Koponen and J. B. Sørli (2020). "Acute Inhalation Toxicity After Inhalation of ZnO Nanoparticles: Lung Surfactant Function Inhibition In Vitro Correlates With Reduced Tidal Volume in Mice." Int J Toxicol 39(4): 321-327.
Larsen, S. T., C. Dallot, S. W. Larsen, F. Rose, S. S. Poulsen, A. W. Nørgaard, J. S. Hansen, J. B. Sørli, G. D. Nielsen and C. Foged (2014). "Mechanism of action of lung damage caused by a nanofilm spray product." Toxicol Sci 140(2): 436-444.
Lopez-Rodriguez, E., A. Cruz, R. P. Richter, H. W. Taeusch and J. Perez-Gil (2013). "Transient exposure of pulmonary surfactant to hyaluronan promotes structural and compositional transformations into a highly active state." J Biol Chem 288(41): 29872-29881.
Lopez-Rodriguez, E., M. Echaide, A. Cruz, H. W. Taeusch and J. Perez-Gil (2011). "Meconium impairs pulmonary surfactant by a combined action of cholesterol and bile acids." Biophys J 100(3): 646-655.
Lopez-Rodriguez, E., O. L. Ospina, M. Echaide, H. W. Taeusch and J. Perez-Gil (2012). "Exposure to polymers reverses inhibition of pulmonary surfactant by serum, meconium, or cholesterol in the captive bubble surfactometer." Biophys J 103(7): 1451-1459.
Lugones, Y., O. Blanco, E. Lopez-Rodriguez, M. Echaide, A. Cruz and J. Perez-Gil (2018). "Inhibition and counterinhibition of Surfacen, a clinical lung surfactant of natural origin." PLoS One 13(9): e0204050.
Markart, P., C. Ruppert, M. Wygrecka, T. Colaris, B. Dahal, D. Walmrath, H. Harbach, J. Wilhelm, W. Seeger, R. Schmidt and A. Guenther (2007). "Patients with ARDS show improvement but not normalisation of alveolar surface activity with surfactant treatment: putative role of neutral lipids." Thorax 62(7): 588-594.
Przybyla, R. J., J. Wright, R. Parthiban, S. Nazemidashtarjandi, S. Kaya and A. M. Farnoud (2017). "Electronic cigarette vapor alters the lateral structure but not tensiometric properties of calf lung surfactant." Respir Res 18(1): 193.
Ravasio, A., A. Cruz, J. Perez-Gil and T. Haller (2008). "High-throughput evaluation of pulmonary surfactant adsorption and surface film formation." J Lipid Res 49(11): 2479-2488.
Roldan, N., J. Perez-Gil, M. R. Morrow and B. Garcia-Alvarez (2017). "Divide & Conquer: Surfactant Protein SP-C and Cholesterol Modulate Phase Segregation in Lung Surfactant." Biophys J 113(4): 847-859.
Sachan, A. K., R. K. Harishchandra, C. Bantz, M. Maskos, R. Reichelt and H. J. Galla (2012). "High-resolution investigation of nanoparticle interaction with a model pulmonary surfactant monolayer." ACS Nano 6(2): 1677-1687.
Schleh, C., C. Muhlfeld, K. Pulskamp, A. Schmiedl, M. Nassimi, H. D. Lauenstein, A. Braun, N. Krug, V. J. Erpenbeck and J. M. Hohlfeld (2009). "The effect of titanium dioxide nanoparticles on pulmonary surfactant function and ultrastructure." Respir Res 10: 90.
Stenger, P. C., C. Alonso, J. A. Zasadzinski, A. J. Waring, C. L. Jung and K. E. Pinkerton (2009). "Environmental tobacco smoke effects on lung surfactant film organization." Biochim Biophys Acta 1788(2): 358-370.
Stichtenoth, G., P. Jung, G. Walter, J. Johansson, B. Robertson, T. Curstedt and E. Herting (2006). "Polymyxin B/pulmonary surfactant mixtures have increased resistance to inactivation by meconium and reduce growth of gram-negative bacteria in vitro." Pediatr Res 59(3): 407-411.
Sullivan, L. C., C. B. Daniels, I. D. Phillips, S. Orgeig and J. A. Whitsett (1998). "Conservation of surfactant protein A: evidence for a single origin for vertebrate pulmonary surfactant." J Mol Evol 46(2): 131-138.
Sørli, J. B., K. Balogh Sivars, E. Da Silva, K. S. Hougaard, I. K. Koponen, Y. Y. Zuo, I. E. K. Weydahl, P. M. Åberg and R. Fransson (2018). "Bile salt enhancers for inhalation: Correlation between in vitro and in vivo lung effects." Int J Pharm 550(1-2): 114-122.
Sørli, J. B., E. Da Silva, P. Backman, M. Levin, B. L. Thomsen, I. K. Koponen and S. T. Larsen (2016). "A Proposed In Vitro Method to Assess Effects of Inhaled Particles on Lung Surfactant Function." Am J Respir Cell Mol Biol 54(3): 306-311.
Sørli, J. B., Y. Huang, E. Da Silva, J. S. Hansen, Y. Y. Zuo, M. Frederiksen, A. W. Nørgaard, N. E. Ebbehøj, S. T. Larsen and K. S. Hougaard (2018). "Prediction of acute inhalation toxicity using in vitro lung surfactant inhibition." ALTEX 35(1): 26-36.
Sørli, J. B., M. Låg, L. Ekeren, J. Perez-Gil, L. S. Haug, E. Da Silva, M. N. Matrod, K. B. Gutzkow and B. Lindeman (2020). "Per- and polyfluoroalkyl substances (PFASs) modify lung surfactant function and pro-inflammatory responses in human bronchial epithelial cells." Toxicol In Vitro 62: 104656.
Taeusch, H. W., J. Bernardino de la Serna, J. Perez-Gil, C. Alonso and J. A. Zasadzinski (2005). "Inactivation of pulmonary surfactant due to serum-inhibited adsorption and reversal by hydrophilic polymers: experimental." Biophys J 89(3): 1769-1779.
Tatur, S. and A. Badia (2012). "Influence of hydrophobic alkylated gold nanoparticles on the phase behavior of monolayers of DPPC and clinical lung surfactant." Langmuir 28(1): 628-639.
Valle, R. P., T. Wu and Y. Y. Zuo (2015). "Biophysical influence of airborne carbon nanomaterials on natural pulmonary surfactant." ACS Nano 9(5): 5413-5421.
Veldhuizen, R., K. Nag, S. Orgeig and F. Possmayer (1998). "The role of lipids in pulmonary surfactant." Biochim Biophys Acta 1408(2-3): 90-108.
Wang, F., J. Liu and H. Zeng (2020). "Interactions of particulate matter and pulmonary surfactant: Implications for human health." Adv Colloid Interface Sci 284: 102244.
Wang, Y. E., H. Zhang, Q. Fan, C. R. Neal and Y. Y. Zuo (2012). "Biophysical interaction between corticosteroids and natural surfactant preparation: implications for pulmonary drug delivery using surfactant a a carrier." Soft Matter 8(2): 504-511.
Xu, L., Y. Yang and Y. Y. Zuo (2020). "Atomic Force Microscopy Imaging of Adsorbed Pulmonary Surfactant Films." Biophys J 119(4): 756-766.
Xu, Y., Z. Luo, S. Li, W. Li, X. Zhang, Y. Y. Zuo, F. Huang and T. Yue (2017). "Perturbation of the pulmonary surfactant monolayer by single-walled carbon nanotubes: a molecular dynamics study." Nanoscale 9(29): 10193-10204.
Yang, Y., Y. K. Wu, Q. Z. Ren, L. G. Zhang, S. J. Liu and Y. Y. Zuo (2018). "Biophysical Assessment of Pulmonary Surfactant Predicts the Lung Toxicity of Nanomaterials." Small Methods 2(4).
Yang, Y., L. Xu, S. Dekkers, L. G. Zhang, F. R. Cassee and Y. Y. Zuo (2018). "Aggregation State of Metal-Based Nanomaterials at the Pulmonary Surfactant Film Determines Biophysical Inhibition." Environ Sci Technol 52(15): 8920-8929.
Yu, K., J. Yang and Y. Y. Zuo (2016). "Automated Droplet Manipulation Using Closed-Loop Axisymmetric Drop Shape Analysis." Langmuir 32(19): 4820-4826.
Yuan, Y., X. Liu, T. Liu, W. Liu, Y. Zhu, H. Zhang and C. Zhao (2020). "Molecular dynamics exploring of atmosphere components interacting with lung surfactant phospholipid bilayers." Sci Total Environ 743: 140547.
Zhang, H., Y. E. Wang, C. R. Neal and Y. Y. Zuo (2012). "Differential effects of cholesterol and budesonide on biophysical properties of clinical surfactant." Pediatr Res 71(4 Pt 1): 316-323.
Zhao, Q., Y. Li, X. Chai, L. Xu, L. Zhang, P. Ning, J. Huang and S. Tian (2019). "Interaction of inhalable volatile organic compounds and pulmonary surfactant: Potential hazards of VOCs exposure to lung." J Hazard Mater 369: 512-520.
Zuo, Y. Y., R. A. Veldhuizen, A. W. Neumann, N. O. Petersen and F. Possmayer (2008). "Current perspectives in pulmonary surfactant--inhibition, enhancement and evaluation." Biochim Biophys Acta 1778(10): 1947-1977.